Pathway figure: Iron participates in the formation of AD's primary pathological mechanisms through multiple pathways
Paper: Insights into targeted ferroptosis in mechanisms, biology, and role of Alzheimer's disease: an update. Bingyuan Zhou, et al. Front Aging Neurosci. 2025;17(NA). PMC12319056, F6
Text mining of the figure suggests these Homo sapiens genes: TF, SLC7A11, SLC3A2, STEAP3, GPX4, APP, FTL, HEPH

Caption: Iron participates in the formation of AD's primary pathological mechanisms through multiple pathways. The aggregation of Aβ plaques and hyperphosphorylation of Tau protein are closely associated with ferroptosis. (1). Mechanisms of iron uptake in AD. Neurons uptake iron via the TF/TFR1 complex or through DMT1/PrPC-dependent pathways. TF undergoes autophagy mediated by NCOA4, releasing iron and leading to lethal iron levels and ferroptosis. (2). Mechanisms of iron efflux in AD. FPN1/Cp or FPN1/Heph facilitates iron efflux with the assistance of APP, which stabilizes FPN1 via soluble Tau transport. Aging, inflammation, and OS dysregulate iron transporters, causing iron retention. (3). Role of the GSH/GPX4 pathway in AD ferroptosis. Under certain conditions, reduced GPX4 or GSH in neurons fails to counteract lipid peroxidation. Accumulation of PUFA-OOH to lethal levels via Fenton reactions or ALOX catalysis induces Tau hyperphosphorylation, Aβ formation, and neuronal loss. (4). Molecular mechanisms of Aβ plaque formation and aggregation. Iron overload upregulates FT, FPN1, and APP expression via IRP-IRE interactions while inhibiting normal FUR function, leading to BACE1 upregulation and increased extracellular Aβ deposition and lipid peroxidation. (5). Molecular mechanisms of Tau hyperphosphorylation. Iron promotes Tau hyperphosphorylation, aggregation, NFT formation, and lipid peroxidation. Overexpression of GSK-3β and HO-1 induces Tau phosphorylation, leading to cerebral accumulation and NFT formation. Elevated GPX4 expression inhibits this process. Reduced soluble Tau increases brain iron deposition by suppressing FPN1 activity, exacerbating ferroptosis. Aβ, β-amyloid; Tau, microtubule-associated protein; APP, amyloid precursor protein; PrPC, prion protein; Cp, ceruloplasmin; Heph, hephaestin; FUR, furin protease; IRP, iron regulatory protein; BACE1, β-secretase 1; HO-1, heme oxygenase-1; SP, senile plaques; NFT, neurofibrillary tangles
